Regulated entity: CD2AP
Type: protein
Organism: Homo sapiens
Identifier: Q9Y5K6
Protein name: CD2-associated protein

Curated causal relations that act on it:
FAM83G (Scaffolding CK1 anchoring protein G) up-regulates the activity of CD2AP by binding.
  Evidence (PMID 29175910; Homo sapiens, U2-OS cell): PAWS1 interacts in a dynamic fashion with the actin/cytoskeletal regulator CD2AP at lamellae Loss of PAWS1 causes severe defects in F-actin organization and distribution as well as in lamellipodial organization, resulting in impaired cell migration.

E2F1 (Transcription factor E2F1) increases the expression of CD2AP by transcriptional regulation (indirect).
  Evidence (PMID 22880102; Homo sapiens, HEK-293 cell): Transcriptional activation of the human CD2AP promoter by E2F1